# 1-aci-Nitro-2-phenylethane + Glutathione <=> S-[(Z)-N-Hydroxy(phenyl)acetimidoyl]-L-glutathione + H2O
KEGG reaction R11739

## Equation
1-aci-Nitro-2-phenylethane + Glutathione <=> S-[(Z)-N-Hydroxy(phenyl)acetimidoyl]-L-glutathione + H2O

## Compounds
  H2O (C00001, H2O)
  Glutathione (C00051, C10H17N3O6S)
  S-[(Z)-N-Hydroxy(phenyl)acetimidoyl]-L-glutathione (C21622, C18H24N4O7S)
  1-aci-Nitro-2-phenylethane (C21623, C8H9NO2)

## Substrate-product pairs
  S-[(Z)-N-Hydroxy(phenyl)acetimidoyl]-L-glutathione / 1-aci-Nitro-2-phenylethane (RC02367)

## Enzymes
  aromatic aldoxime N-monooxygenase (EC 1.14.14.45)

## Comment
  spontaneous
  the second step of two-step reaction (see R11737, R11738+R11739)

## Cross-references
  RHEA: 52203
